iCBG21FR (BioModels MODEL2102050001): G cgb00541
Organism: Corynebacterium glutamicum ATCC 13032
13 reactions and 17 genes.

1. Phosphoribosylaminoimidazole carboxylase (AIRCr), EC 4.1.1.21
   5-amino-1-(5-phospho-D-ribosyl)imidazole + CO2 ⇌ 5-amino-1-(5-phospho-D-ribosyl)imidazole-4-carboxylate + H+  (cytosol)
   Genes: lcl_NC_006958_1_prot_WP_003858249_1_691 or (lcl_NC_006958_1_prot_WP_003858249_1_691 and lcl_NC_006958_1_prot_WP_011265608_1_688) or (lcl_NC_006958_1_prot_WP_003863574_1_721 and lcl_NC_006958_1_prot_WP_011265608_1_688)

2. Glucosamine-1-phosphate N-acetyltransferase (G1PACT), EC 2.3.1.4, 2.3.1.157
   D-Glucosamine 1-phosphate + Acetyl-CoA → CoA + H+ + N-Acetyl-D-glucosamine 1-phosphate  (cytosol)
   Genes: lcl_NC_006958_1_prot_WP_011013993_1_917

3. UDP-N-acetylglucosamine diphosphorylase (UAGDP), EC 2.7.7.23
   UTP + H+ + N-Acetyl-D-glucosamine 1-phosphate → UDP-N-acetyl-D-glucosamine + Diphosphate  (cytosol)
   Genes: lcl_NC_006958_1_prot_WP_011013993_1_917

4. Glucose-1-phosphate thymidylyltransferase (G1PTT), EC 2.7.7.24
   H+ + DTTP + D-Glucose 1-phosphate → DTDPglucose + Diphosphate  (cytosol)
   Genes: lcl_NC_006958_1_prot_WP_011013572_1_327

5. DTDPglucose 4,6-dehydratase (TDPGDH), EC 4.2.1.46
   DTDPglucose → H2O + DTDP-4-dehydro-6-deoxy-D-glucose  (cytosol)
   Genes: lcl_NC_006958_1_prot_WP_011013466_1_199 or lcl_NC_006958_1_prot_WP_011013574_1_329

6. UDPglucose 4-epimerase (UDG4EP)
   DTDPglucose ⇌ Dtdp-galactose  (cytosol)
   Genes: lcl_NC_006958_1_prot_WP_011013564_1_319

7. UTP-glucose-1-phosphate uridylyltransferase (irreversible) (GALUi), EC 2.7.7.9, 2.7.7.64
   H+ + UTP + D-Glucose 1-phosphate → Diphosphate + UDPglucose  (cytosol)
   Genes: lcl_NC_006958_1_prot_WP_003858460_1_857

8. UDPglucose 4-epimerase (UDPG4E), EC 5.1.3.2
   UDPglucose ⇌ UDPgalactose  (cytosol)
   Genes: lcl_NC_006958_1_prot_WP_011013564_1_319 or lcl_NC_006958_1_prot_WP_011014754_1_1820 or lcl_NC_006958_1_prot_WP_011265533_1_342

9. UDPglucose 6-dehydrogenase (UDPGD), EC 1.1.1.22
   2 NAD+ + H2O + UDPglucose → 2 NADH + UDP-D-glucuronate + 3 H+  (cytosol)
   Genes: lcl_NC_006958_1_prot_WP_011013598_1_353 or lcl_NC_006958_1_prot_WP_162467876_1_2720

10. Phosphomannomutase (PMANM), EC 5.4.2.8
   D-Mannose 1-phosphate ⇌ D-Mannose 6-phosphate  (cytosol)
   Genes: lcl_NC_006958_1_prot_WP_003858287_1_663 or lcl_NC_006958_1_prot_WP_003863574_1_721 or lcl_NC_006958_1_prot_WP_011013744_1_562

11. Mannose-6-phosphate isomerase (MAN6PI), EC 5.3.1.8
   D-Mannose 6-phosphate ⇌ D-Fructose 6-phosphate  (cytosol)
   Genes: lcl_NC_006958_1_prot_WP_011013865_1_723

12. DTDP-4-dehydrorhamnose reductase (TDPDRR), EC 1.1.1.133
   H+ + NADPH + DTDP-4-dehydro-6-deoxy-L-mannose → DTDP-L-rhamnose + NADP+  (cytosol)
   Genes: lcl_NC_006958_1_prot_WP_011013573_1_328

13. TDPDRRr
   DTDP-L-rhamnose + NADP+ ⇌ NADPH + H+ + DTDP-4-dehydro-6-deoxy-L-mannose  (cytosol)
   Genes: lcl_NC_006958_1_prot_WP_011013573_1_328